Ortholog: scopoletin 8-hydroxylase
KEGG ortholog K23145
Symbol: S8H
EC: 1.14.11.60

Reactions catalysed:
- Scopoletin + 2-Oxoglutarate + Oxygen <=> Fraxetin + Succinate + CO2 (R12222)

Pathways:
- Biosynthesis of various plant secondary metabolites (map00999)
- Biosynthesis of secondary metabolites (map01110)

Functional classification:
- Enzymes > 1. Oxidoreductases > 1.14  Acting on paired donors, with incorporation or reduction of molecular oxygen > 1.14.11  With 2-oxoglutarate as one donor, and incorporation of one atom of oxygen into each donor > 1.14.11.60  scopoletin 8-hydroxylase

Genes in model organisms:
- Arabidopsis thaliana (thale cress): AT3G12900

Cross-references:
- GO: 0106145

References:
- Siwinska J et al. Scopoletin 8-hydroxylase: a novel enzyme involved in coumarin biosynthesis and iron-deficiency responses in Arabidopsis. J Exp Bot 69:1735-1748 (2018) doi:10.1093/jxb/ery005
- Rajniak J et al. Biosynthesis of redox-active metabolites in response to iron deficiency in plants. Nat Chem Biol 14:442-450 (2018) doi:10.1038/s41589-018-0019-2
